Participants:
- (S)-allantoin [(S)-(+)-allantoin] (inside): CHEBI:15678; formula C4H6N4O3, charge 0; SMILES NC(=O)N[C@H]1NC(=O)NC1=O
- H(+) [hydron] (inside): CHEBI:15378; formula H, charge 1; SMILES [H+]
- (S)-allantoin [(S)-(+)-allantoin] (outside): CHEBI:15678; formula C4H6N4O3, charge 0; SMILES NC(=O)N[C@H]1NC(=O)NC1=O
- H(+) [hydron] (outside): CHEBI:15378; formula H, charge 1; SMILES [H+]
Reaction SMILES (left to right): NC(=O)N[C@H]1NC(=O)NC1=O.[H+]>>NC(=O)N[C@H]1NC(=O)NC1=O.[H+]
Status: approved, transport across a membrane, chemically balanced.

Enzymes curated in Swiss-Prot (2 proteins, 2 organisms):
- Bacillus subtilis (strain 168): pucI, Allantoin permease (P94575; physiological direction right-to-left; curator inference; PMID:26967546)
- Escherichia coli (strain K12): ybbW, Putative allantoin permease (P75712; physiological direction right-to-left; by similarity)

Literature: PMID:26967546

These participants make up RHEA:28723: (S)-allantoin(in) + H(+)(in) = (S)-allantoin(out) + H(+)(out)
